An enzyme

Reaction
  2-dehydro-3-deoxy-L-galactonate = pyruvate + L-glyceraldehyde

Reactions in KEGG
  2-Dehydro-3-deoxy-L-galactonate <=> Pyruvate + L-Glyceraldehyde (R10550)

Substrates
  2-dehydro-3-deoxy-L-galactonate

Products
  pyruvate; L-glyceraldehyde

Pathways
  Pentose and glucuronate interconversions (map00040)
  Metabolic pathways (map01100)

The enzyme described above: L-threo-3-deoxy-hexylosonate aldolase
EC 4.1.2.54
Class: Lyases > Carbon-carbon lyases > Aldehyde-lyases
Systematic name: 2-dehydro-3-deoxy-L-galactonate L-glyceraldehyde-lyase (pyruvate-forming)
Also called: GAAC; LGA1

Comment
  The enzyme takes part in a D-galacturonate degradation pathway in the fungi Aspergillus niger and Trichoderma reesei (Hypocrea jecorina).

Orthologs
  L-threo-3-deoxy-hexylosonate aldolase (GAAC, LGA1, K18103)

History
  EC 4.1.2.54 created 2013

References
  Hilditch S et al. The missing link in the fungal D-galacturonate pathway: identification of the L-threo-3-deoxy-hexulosonate aldolase. J Biol Chem 282:26195-201 (2007) PMID:17609199
  Martens-Uzunova ES and Schaap PJ. An evolutionary conserved d-galacturonic acid metabolic pathway operates across filamentous fungi capable of pectin degradation. Fungal Genet Biol 45:1449-57 (2008) PMID:18768163
